Schematic diagram showing phagocytic roles of AvB5 and AvB3 integrins
Activated αvβ3 Integrin Regulates αvβ5 Integrin–Mediated Phagocytosis in Trabecular Meshwork Cells. Debjani Gagen, et al. Invest Ophthalmol Vis Sci. 2013 Jul;54(7):5000-5011. PMC3723377, F11

Schematic diagram showing phagocytic roles of αvβ5 and αvβ3 integrins. Model of how αvβ5 integrin–FAK signaling events could regulate phagocytosis in TM cells is based on the pathway known to be active in RPE cells. In this paradigm, activation of αvβ5 integrin leads to actin remodeling events which promotes the formation of the phagocytic cup and possibly activation of coreceptor (or coreceptors) such as Mer. How activation of αvβ3 integrin interferes with αvβ5 integrin-mediated phagocytosis in unknown. One possibility is that αvβ3 integrins redirect the signaling events required for F-actin remodeling during phagocytosis.

Candidate Homo sapiens genes, from OCR of the figure and alias matching: ACTG2, ACTB, ACTA2, ACTG1, ACTC1, ACTA1, PTK2
